Caption: Methyltransfer reactions in gentamicin biosynthetic pathway. The determined major and minor alternative pathways in the methylation network are indicated by boldface type and solid arrows, respectively. The dashed arrows refer to conversions without substantial experimental support. Methyltransferases and their roles revealed in this study of GenN, GenD1, GenK, and GenL are highlighted in magenta, orange, blue, and red, respectively. The extents of methylation are shown in the dashed rectangle boxes. Carbon numbering is shown with the structure of 1.
Paper: Methyltransferases of gentamicin biosynthesis. Sicong Li, et al. Proc Natl Acad Sci U S A. 2018 Feb 6;115(6):1340-1345. PMC5819394, F1
Pathway figure: Methyltransfer reactions in gentamicin biosynthetic pathway
